XMP biosynthesis via salvage pathway in Streptococcus pyogenes serotype M12 (strain MGAS9429)

Class: Purine metabolism

Sub-pathway: XMP from xanthine
Step 1 of 1: Xanthine phosphoribosyltransferase, gene xpt (MGAS9429_Spy0975), UniProt Q1JLQ7, EC 2.4.2.22
  XMP + diphosphate = xanthine + 5-phospho-alpha-D-ribose 1-diphosphate [RHEA:10800]
  Location: Cytoplasm
  Evidence for the pathway: by sequence model
